Candidate Homo sapiens genes, from OCR of the figure and alias matching: TNF, IRS1, CYP7A1, BAX

Caption: Pathophysiological mechanisms linking insulin resistance and obesity to liver injury in MASLD. Insulin resistance increases glycolysis and hepatic lipogenesis while reducing apolipoprotein B (ApoB) synthesis and peripheral lipolysis, leading to excess reactive oxygen species (ROS), lipid peroxidation, and hepatic insulin resistance (IR). Obesity further contributes through free fatty acid (FFA)-induced activation of toll-like receptors (TLRs) and receptors for advanced glycation end-products (RAGEs), alterations in the glycerol-3-phosphate pathway, and gut microbiome dysbiosis with elevated bile acids, ethanol, endotoxins, short-chain fatty acids (SCFAs), and trimethylamine-N-oxide (TMAO). These mechanisms converge via oxidative and endoplasmic reticulum (ER) stress, activating nuclear factor kappa-light-chain-enhancer of activated B cells (NF-κB) and c-Jun N-terminal kinase (JNK) pathways, which drive hepatocellular apoptosis, hepatic stellate cell (HSC) activation, Kupffer cell activation, reduced cholesterol 7 alpha-hydroxylase (CYP7A1), and progression from hepatic lipid accumulation to chronic inflammation and fibrosis. AT, Antithrombin; MASLD, metabolic dysfunction-associated steatotic liver disease; PAI-1, plasminogen activator inhibitor-1; FGF15, fibroblast growth factor 15; IRS-1, insulin receptor substrate 1; IL-6, Interleukin-6. ↑ increased, ↓ decreased
Paper: Cardiovascular Health in the Shadow of Diabetes and Metabolic Dysfunction-Associated Steatotic Liver Disease: An Emerging Paradigm. Alfredo Caturano, et al. Rev Cardiovasc Med. 2025 Nov;26(11). PMC12681021, F1
Pathway figure: Pathophysiological mechanisms linking insulin resistance and  obesity to liver injury in MASLD
